Emerging OPFRS reproductive outcome pathway
Adverse outcome pathway 595, AOP-Wiki. Short name: OPFRs

Events in order:
1. Molecular initiating event: Increase, Reactive oxygen species [cellular level]
2. Molecular initiating event: Antagonism, Androgen receptor [molecular level]
3. Molecular initiating event: Antagonism, Estrogen receptor [molecular level]
4. Key event: Reduction, 17beta-estradiol synthesis by ovarian granulosa cells [cellular level]
5. Key event: ovarian retardation [organ level]
6. Key event: Steroidogenesis Dysregulation [cellular level]
7. Key event: decreased oocyte maturation [organ level]
8. Key event: Granulosa cell damage [cellular level]
9. Key event: Increase, Oxidative Stress [molecular level]
10. Key event: Impaired, blood testis barrier [organ level]
11. Key event: Increase, Mitochondrial dysfunction [cellular level]
12. Key event: Repressed expression of steroidogenic enzymes [cellular level]
13. Key event: Apoptosis [cellular level]
14. Key event: Decrease, circulating testosterone levels [tissue level]
15. Key event: Impaired, Spermatogenesis [organ level]
16. Adverse outcome: Decrease of egg production and cummulative fecundity [individual level]
17. Adverse outcome: Decreased sperm quantity or quality in the adult, Decreased fertility [individual level]
18. Adverse outcome: Decrease, Reproduction [individual level]

Causal links:
- Increase, Reactive oxygen species leads to Antagonism, Estrogen receptor (adjacent, evidence high, quantitative understanding high)
- Increase, Reactive oxygen species leads to Increase, Oxidative Stress (adjacent, evidence high, quantitative understanding high)
- Antagonism, Androgen receptor leads to Impaired, blood testis barrier (adjacent, evidence high, quantitative understanding high)
- Reduction, 17beta-estradiol synthesis by ovarian granulosa cells leads to Decrease of egg production and cummulative fecundity (adjacent, evidence high, quantitative understanding high)
- Increase, Oxidative Stress leads to Increase, Mitochondrial dysfunction (adjacent, evidence high, quantitative understanding high)
- Increase, Oxidative Stress leads to Repressed expression of steroidogenic enzymes (adjacent, evidence high, quantitative understanding high)
- Impaired, blood testis barrier leads to Decreased sperm quantity or quality in the adult, Decreased fertility (adjacent, evidence high, quantitative understanding high)
- Decrease of egg production and cummulative fecundity leads to Decrease, Reproduction (adjacent, evidence high, quantitative understanding high)
- Increase, Mitochondrial dysfunction leads to Apoptosis (adjacent, evidence high, quantitative understanding high)
- Repressed expression of steroidogenic enzymes leads to Decrease, circulating testosterone levels (adjacent, evidence high, quantitative understanding high)
- Decrease, circulating testosterone levels leads to Impaired, Spermatogenesis (adjacent, evidence high, quantitative understanding high)
- Impaired, Spermatogenesis leads to Decreased sperm quantity or quality in the adult, Decreased fertility (adjacent, evidence high, quantitative understanding high)
- Impaired, Spermatogenesis leads to Decrease, Reproduction (adjacent, evidence high, quantitative understanding high)
- Decreased sperm quantity or quality in the adult, Decreased fertility leads to Decrease, Reproduction (adjacent, evidence high, quantitative understanding high)

Evidence for chemical initiation (Antagonism, Androgen receptor):
A large number of drugs and chemicals have been shown to antagonise the AR using various AR reporter gene assays. The AR is specifically targeted in AR-sensitive cancers, for example the use of the anti-androgenic drug flutamide in treating prostate cancer (Alapi & Fischer, 2006). Flutamide has also been used in several rodent in vivo studies showing anti-androgenic effects (feminization of male offspring) evident by e.g. short anogenital distance (AGD) in males (Foster & Harris, 2005; Hass et al, 2007; Kita et al, 2016). QSAR models can predict AR antagonism for a wide range of chemicals, many of which have shown in vitro antagonistic potential (Vinggaard et al, 2008).

Known modulating factors:
Modulating Factor (MF) | Influence or Outcome | KER(s) involved
| |